Reaction catalysed:
- Release of an N-terminal amino acid, Xaa-|-Yaa- from a peptide, amide or arylamide. Xaa is preferably Ala, but may be most amino acids including Pro (slow action). When a terminal hydrophobic residue is followed by a prolyl residue, the two may be released as an intact Xaa-Pro dipeptide
Cofactors recorded on its proteins: Zn(2+) (29)

Swiss-Prot proteins (29 in 26 organisms):
- Acetobacter pasteurianus (Acetobacter turbidans): pepN (Q10736)
- Anopheles gambiae (African malaria mosquito): APN1 (Q7Q2T8)
- Arabidopsis thaliana (Mouse-ear cress): APM1 (Q8VZH2)
- Bos taurus (Bovine): ANPEP (P79098)
- Canis lupus familiaris (Dog) (Canis familiaris): ANPEP (P79143)
- Caulobacter vibrioides (strain ATCC 19089 / CIP 103742 / CB 15) (Caulobacter crescentus): pepN (P37893)
- Escherichia coli (strain K12): pepN (P04825)
- Felis catus (Cat) (Felis silvestris catus): ANPEP (P79171)
- Haemonchus contortus (Barber pole worm): Q10737
- Haemophilus influenzae (strain ATCC 51907 / DSM 11121 / KW20 / Rd): pepN (P45274)
- Helicoverpa armigera (Cotton bollworm) (Heliothis armigera): P81731
- Homo sapiens (Human): ANPEP (P15144)
- Lactobacillus delbrueckii subsp. lactis: pepN (P37896)
- Lactobacillus helveticus (Lactobacillus suntoryeus): pepN (Q10730)
- Lactococcus lactis subsp. cremoris (Streptococcus cremoris): pepN (P0C2T8)
- Lactococcus lactis subsp. cremoris (strain MG1363): pepN (A2RI32)
- Lactococcus lactis subsp. lactis (Streptococcus lactis): pepN (Q48656)
- Lactococcus lactis subsp. lactis (strain IL1403) (Streptococcus lactis): pepN (Q9CIQ1)
- Manduca sexta (Tobacco hawkmoth) (Tobacco hornworm): APN2 (P91885)
- Mus musculus (Mouse): Anpep (P97449)
- Oryctolagus cuniculus (Rabbit): ANPEP (P15541)
- Oryza sativa subsp. japonica (Rice): Os02g0218200 (Q6Z6L4), Os08g0398700 (Q0J5V5), Os09g0362500 (Q0J2B5), Os09g0362800 (Q6K4E7)
- Plutella xylostella (Diamondback moth) (Plutella maculipennis): APN1 (P91887)
- Rattus norvegicus (Rat): Anpep (P15684)
- Streptomyces lividans: pepN (Q11010)
- Sus scrofa (Pig): ANPEP (P15145)

This is EC 3.4.11.2, membrane alanyl aminopeptidase.
Other names: amino-oligopeptidase; aminopeptidase M; aminopeptidase N; membrane alanine aminopeptidase; membrane aminopeptidase I; microsomal aminopeptidase; particle-bound aminopeptidase; peptidase E
Class: Hydrolases (EC 3.-.-.-) > Acting on peptide bonds (peptidases) (EC 3.4.-.-) > Aminopeptidases (EC 3.4.11.-)
Comments:
- Is not activated by heavy metal ions.
- Belongs to peptidase family M1.
- Formerly EC 3.4.1.2, EC 3.4.3.5 and EC 3.4.13.6.
